MNXR159432: 2-lysophosphatidylethanolamine O-acyl transferase (18:0/14:0)

Reaction: Phosphatidylethanolamine(18:0/14:0) (MNXM1093866) + CoA (MNXM727276) = tetradecanoyl-CoA (MNXM1104283) + 1-octadecanoyl-sn-glycero-3-phosphoethanolamine (MNXM722840)
Not balanced or not checked.
Compounds:
- Phosphatidylethanolamine(18:0/14:0) (MNXM1093866; biggM:pe180140)
- CoA (MNXM727276; chebi:57287), C21H32N7O16P3S, charge -4, SMILES CC(C)(COP(=O)([O-])OP(=O)([O-])OC[C@H]1O[C@@H](N2C=NC3=C2N=CN=C3N)[C@H](O)[C@@H]1OP(=O)([O-])[O-])[C@@H](O)C(=O)NCCC(=O)NCCS
- tetradecanoyl-CoA (MNXM1104283; chebi:57385), C35H58N7O17P3S, charge -4, SMILES CCCCCCCCCCCCCC(=O)SCCNC(=O)CCNC(=O)[C@H](O)C(C)(C)COP(=O)([O-])OP(=O)([O-])OC[C@H]1O[C@@H](N2C=NC3=C2N=CN=C3N)[C@H](O)[C@@H]1OP(=O)([O-])[O-]
- 1-octadecanoyl-sn-glycero-3-phosphoethanolamine (MNXM722840; chebi:75036), C23H48NO7P, charge 0, SMILES CCCCCCCCCCCCCCCCCC(=O)OC[C@@H](O)COP(=O)([O-])OCC[NH3+]

The same reaction in each source database:
- BiGG LPEAT_STC_MYRS_sn2_c (2-lysophosphatidylethanolamine O-acyl transferase (18:0/14:0)): Coenzyme A + Phosphatidylethanolamine(18:0/14:0) = Tetradecanoyl-CoA (n-C14:0CoA) + 1-Acyl-sn-glycero-3-phosphoethanolamine (n-C18:0)
